Relations of Homo sapiens CYP1A2 in Recon X, through Pathway Commons
These relations were computed from reaction records, so a cited paper may support only one of the underlying steps.

CYP1A2 catalyses a step that follows the step catalysed by ACSL1 [PMID 9694844, 9784915]; ACSL3 [PMID 9694844, 9784915]; ACSL4 [PMID 9694844, 9784915]; ACSL5 [PMID 9694844, 9784915]; ASMT [PMID 8397829, 15616152, 20688166]; EPHX1; HSD17B2 [PMID 8099587, 9380738, 10910964, 15961252, 16054388, 16790556]; HSD17B7 [PMID 9380738, 10910964, 12732193, 15961252, 16054388, 16790556]; SLC27A2 [PMID 9694844, 9784915]; STS [PMID 2668275, 6957717, 10337002, 12038704].
CYP1A2 catalyses a step that precedes the step catalysed by ACSL1 [PMID 9694844, 9784915]; ACSL3 [PMID 9694844, 9784915]; ACSL4 [PMID 9694844, 9784915]; ACSL5 [PMID 9694844, 9784915]; EPHX1; SLC27A2 [PMID 9694844, 9784915].
CYP1A2 controls consumption of 17beta-estradiol [PMID 9380738, 10910964, 15961252, 16790556]; arachidonate [PMID 7625847, 8631948, 8651708, 9435160, 9618440, 9866708 and 4 more]; benzo[a]pyrene [PMID 2791199, 8961944, 16256281, 19919601, 20542099, 32159784]; dibenzo[a,l]pyrene; estrone [PMID 10337002, 12038704]; melatonin [PMID 15616152, 15626586, 15824912, 17565714, 22634058, 25623066]; retinal [PMID 9647871].
CYP1A2 controls production of 11,12-EET [PMID 8651708]; 14,15-EET [PMID 7625847, 8631948, 8651708, 9866708, 15258110]; 16alpha-hydroxyestrone [PMID 10337002, 12038704]; 2-hydroxy-17beta-estradiol [PMID 9380738, 16790556]; 4-OH-Retinal [PMID 9647871]; 5,6-EET [PMID 8631948, 8651708, 15258110]; 6-hydroxymelatonin [PMID 15616152]; 8,9-EET [PMID 7625847, 8631948, 8651708, 9866708, 15258110]; FAD [PMID 8651708].